Regulon: TreR regulon
Species: Vibrio parahaemolyticus RIMD 2210633
Database: RegPrecise 3
Biological process: Trehalose utilization
Effector: Trehalose-6-phosphate
Regulator family: LacI
Regulator locus tag: VP0709
Regulog: TreR - Vibrionales
Regulator type: Transcription factor
Regulation mode: repressor
Size: 2 genes in 1 operons
Method: comparative genomics reconstruction; positions are relative to the first gene's start codon

Regulated operons:
Operon treB-treC
  Sites: TAATGGGACTGTTCCCATTT at -127 (score 6.7); AAATGGGAATGTTCCCATTT at -71 (score 7)
  treB (VP0710): PTS system, trehalose-specific IIB component (EC 2.7.1.69) / PTS system, trehalose-specific IIC component (EC 2.7.1.69)
  treC (VP0711): Trehalose-6-phosphate hydrolase (EC 3.2.1.93)
